Organism: Homo sapiens

Ligands in cell-cell communication lists:
PTHLH (Parathyroid hormone-related protein): listed by Baccin 2019 (via LIANA), CellCall (via LIANA), CellChatDB (via LIANA), CellChatDB v2, CellPhoneDB (via LIANA), CellPhoneDB v5, CellTalkDB, Cellinker (via LIANA), ConnectomeDB2025, EMBRACE (via LIANA), Guide to Pharmacology (via LIANA), HPMR (via LIANA), ICELLNET v2, LIANA consensus, LRdb, NeuronChatDB, NicheNet v1, NicheNet v2, OmniPath ligrecextra, Pavlicev 2017, Qiao 2014, Ramilowski 2015, connectomeDB2020, iTALK; PTH signalling; secreted signaling; Signaling by Parathyroid hormone; ligand-receptor; Neuropeptide; secreted ligand; literature supported; stimulation; PMID 29577935, 15361064, 9108031, 2558877, 8702701, 36482086, 19674967, 37587780, 35932760, 16189514, 8683730, 37148874, 36409914
PTH (Parathyroid hormone): listed by CellCall (via LIANA), CellChatDB (via LIANA), CellChatDB v2, CellPhoneDB (via LIANA), CellPhoneDB v5, CellTalkDB, Cellinker (via LIANA), ConnectomeDB2025, ICELLNET v2, LIANA consensus, LRdb, NicheNet v1, NicheNet v2, OmniPath ligrecextra, Pavlicev 2017, Qiao 2014, Ramilowski 2015, connectomeDB2020, iTALK; PTH signalling; secreted signaling; KEGG: hsa04080; Signaling by Parathyroid hormone; ligand-receptor; secreted ligand; literature supported; stimulation; PMID 12947048, 9108031, 31594997, 18981475, 36482086, 19674967, 35932760, 29444827, 37148874
PTH2 (Tuberoinfundibular peptide of 39 residues): listed by Baccin 2019 (via LIANA), CellChatDB (via LIANA), CellChatDB v2, CellPhoneDB v5, CellTalkDB, Cellinker (via LIANA), ConnectomeDB2025, EMBRACE (via LIANA), Guide to Pharmacology (via LIANA), LIANA consensus, LRdb, NicheNet v1, NicheNet v2, OmniPath ligrecextra, Ramilowski 2015, connectomeDB2020, iTALK; PTH signalling; secreted signaling; KEGG: hsa04080; Signaling by Parathyroid hormone; ligand-receptor; secreted ligand; inferred from the human pair; literature supported; inhibition; PMID 11159842, 10854439
ADM2 (Protein ADM2): listed by CellTalkDB, LIANA consensus, LRdb, NicheNet v1, NicheNet v2, OmniPath ligrecextra; predicted; PMID 32196115
CGA (Glycoprotein hormones alpha chain): listed by CellTalkDB, LIANA consensus, LRdb, NicheNet v1, NicheNet v2, OmniPath ligrecextra; predicted; PMID 32196115
FSHB (Follitropin subunit beta): listed by CellTalkDB, LIANA consensus, LRdb, NicheNet v1, NicheNet v2, OmniPath ligrecextra; predicted; PMID 32196115
GHRH (Somatoliberin): listed by CellTalkDB, LIANA consensus, LRdb, NicheNet v1, NicheNet v2, OmniPath ligrecextra; predicted; PMID 32196115
INSL3 (Insulin-like 3): listed by CellTalkDB, LIANA consensus, LRdb, NicheNet v1, NicheNet v2, OmniPath ligrecextra; predicted; PMID 32196115
LHB (Lutropin subunit beta): listed by CellTalkDB, LIANA consensus, LRdb, NicheNet v1, NicheNet v2, OmniPath ligrecextra; predicted; PMID 32196115
NPS (Neuropeptide S): listed by CellTalkDB, LIANA consensus, LRdb, NicheNet v1, NicheNet v2, OmniPath ligrecextra; predicted; PMID 32196115
SCT (Secretin): listed by CellTalkDB, LIANA consensus, LRdb, NicheNet v1, NicheNet v2, OmniPath ligrecextra; predicted; PMID 32196115
TSHB (Thyrotropin subunit beta): listed by CellTalkDB, LIANA consensus, LRdb, NicheNet v1, NicheNet v2, OmniPath ligrecextra; predicted; PMID 32196115
ADCYAP1 (Pituitary adenylate cyclase-activating polypeptide): listed by CellTalkDB, LIANA consensus, LRdb, NicheNet v1, OmniPath ligrecextra; predicted; PMID 32196115
ADM (Pro-adrenomedullin): listed by CellTalkDB, LIANA consensus, LRdb, NicheNet v1, OmniPath ligrecextra; predicted; PMID 32196115
AVP (Vasopressin-neurophysin 2-copeptin): listed by CellTalkDB, LIANA consensus, LRdb, NicheNet v1, OmniPath ligrecextra; predicted; PMID 32196115
CALCA (Calcitonin gene-related peptide 1): listed by CellTalkDB, LIANA consensus, LRdb, NicheNet v1, OmniPath ligrecextra; predicted; PMID 32196115
CALCB (Calcitonin gene-related peptide 2): listed by CellTalkDB, LIANA consensus, LRdb, NicheNet v1, OmniPath ligrecextra; predicted; PMID 32196115
CRH (Corticotropin-releasing hormone): listed by CellTalkDB, LIANA consensus, LRdb, NicheNet v1, OmniPath ligrecextra; predicted; PMID 32196115
GCG (Pro-glucagon): listed by CellTalkDB, LIANA consensus, LRdb, NicheNet v1, OmniPath ligrecextra; predicted; PMID 32196115
GIP (Gastric inhibitory polypeptide): listed by CellTalkDB, LIANA consensus, LRdb, NicheNet v1, OmniPath ligrecextra; predicted; PMID 32196115
IAPP (Islet amyloid polypeptide): listed by CellTalkDB, LIANA consensus, LRdb, NicheNet v1, OmniPath ligrecextra; predicted; PMID 32196115
POMC (Pro-opiomelanocortin): listed by CellTalkDB, LIANA consensus, LRdb, NicheNet v1, OmniPath ligrecextra; predicted; PMID 32196115
RLN2 (Prorelaxin H2): listed by CellTalkDB, LIANA consensus, LRdb, NicheNet v1, OmniPath ligrecextra; predicted; PMID 32196115
RLN3 (Relaxin-3): listed by CellTalkDB, LIANA consensus, LRdb, NicheNet v1, OmniPath ligrecextra; predicted; PMID 32196115
VIP (VIP peptides): listed by CellTalkDB, LIANA consensus, LRdb, NicheNet v1, OmniPath ligrecextra; predicted; PMID 32196115
CALM1 (Calmodulin-1): listed by NicheNet v1; predicted
Paricalcitol: listed by MetaLinksDB; metabolite binding; score 800
RLN1 (Prorelaxin H1): listed by NicheNet v1; predicted

Receptor: PTH1R
Protein name: Parathyroid hormone/parathyroid hormone-related peptide receptor